MNXR145836: 3-hydroxyglutaryl-[acp]-methyl-ester hydro-lyase

Reaction: Enoylglutaryl-[acp] methyl ester + H2O = 3-Hydroxyglutaryl-[acp] methyl ester
Not balanced or not checked.
EC numbers: 4.2.1.59 (3-hydroxyacyl-[acyl-carrier-protein] dehydratase)

The same reaction in each source database:
- KEGG R10117 (3-hydroxyglutaryl-[acp]-methyl-ester hydro-lyase): 3-Hydroxyglutaryl-[acp] methyl ester <=> Enoylglutaryl-[acp] methyl ester + H2O
- ModelSEED rxn40016 (3-hydroxyglutaryl-[acp]-methyl-ester hydro-lyase): 3-Hydroxyglutaryl-[acp] methyl ester = H2O + Enoylglutaryl-[acp] methyl ester
